Organism: Burkholderia pseudomallei (strain K96243)

Sub-pathway: L-tryptophan from chorismate
Step 2 of 5: Anthranilate phosphoribosyltransferase, gene trpD (BPSL3052), UniProt Q63QH1, EC 2.4.2.18
  N-(5-phospho-beta-D-ribosyl)anthranilate + diphosphate = 5-phospho-alpha-D-ribose 1-diphosphate + anthranilate [RHEA:11768]
  Cofactors: Mg(2+)
  Evidence for the pathway: by sequence model
Step 4 of 5: Indole-3-glycerol phosphate synthase, gene trpC (BPSL3053), UniProt Q63QH0, EC 4.1.1.48
  1-(2-carboxyphenylamino)-1-deoxy-D-ribulose 5-phosphate + H(+) = (1S,2R)-1-C-(indol-3-yl)glycerol 3-phosphate + CO2 + H2O [RHEA:23476]
  Evidence for the pathway: by sequence model
Step 5 of 5: Tryptophan synthase alpha chain, gene trpA (BPSS1697), UniProt Q63JM0, EC 4.2.1.20
  (1S,2R)-1-C-(indol-3-yl)glycerol 3-phosphate + L-serine = D-glyceraldehyde 3-phosphate + L-tryptophan + H2O [RHEA:10532]
  Function: The alpha subunit is responsible for the aldol cleavage of indoleglycerol phosphate to indole and glyceraldehyde 3-phosphate.
  Evidence for the pathway: by sequence model

Pathway: L-tryptophan biosynthesis (amino-acid biosynthesis) in Burkholderia pseudomallei (strain K96243).
